CPAP
Organism: Homo sapiens

Complexes listed under this subunit:
CPAP x2 [PDB; PDB:7q1f, PDB:7z0g]